Target: MAP2K4
Organism: Homo sapiens
Identifier: P45985
Protein name: Dual specificity mitogen-activated protein kinase kinase 4

Regulation collected from pathway and interaction resources:
- MAP3K1 (Mitogen-activated protein kinase kinase kinase 1) activates (majority of sources) or inhibits MAP2K4 [ACSN, BioGRID, Cui2007, HINT, InnateDB, IntAct, KEGG, KEGG-MEDICUS, Kinexus, NCI-PID, PhosphoPoint, Reactome, SIGNOR, SPIKE, Wang, dbPTM, iPTMnet; PMID 11274345, 11777939, 12040186, 12738796, 12782630, 14585353, 15574420, 16488589, 17496910, 18855897, 19568798, 19615955, 21102635, 21614932, 16472679, 12228228, 12456688, 14581471, 15299005, 15866172, 18182252, 27806347, 9808624, 17276500, 10400627, 10521444, 7600582, 7992057, 8910292, 9305638, 9487126, 9712898, 9889102, 9891069, 17145710, 10086337, 10465784, 10567412, 10811803, 10982827, 11242034, 11447289, 11668179, 12048245, 12175651, 12419216, 12640133, 15170913, 15567848, 15863030, 16102570, 16227978, 16582911, 16887996, 17496911, 17673906, 19449109, 23180781, 23331499, 24027568, 26192618, 26552706, 7510700, 8551221, 9379049, 9582321, 19369195]
- MAP3K7 (Mitogen-activated protein kinase kinase kinase 7) activates MAP2K4 [ACSN, Cui2007, HPRD, KEGG-MEDICUS, NCI-PID, SIGNOR, SPIKE, TCRcuration, Wang; PMID 11274345, 12738796, 18855897, 20060931, 21614932, 12556533, 12709432, 9891069, 9278437, 10391247, 11280761, 11460167, 11477091, 12620219, 13130464, 14633987, 14660645, 15082531, 15125833, 16603398, 16799562, 17301840, 17363905, 18264787, 18641653, 19161412, 20164171, 21041997, 21133840, 21232017, 22941947, 23109003, 23681101, 24403530, 24699077, 24958845, 26192618, 8177321, 9851932]
- MAP3K5 (Mitogen-activated protein kinase kinase kinase 5) activates MAP2K4 [ACSN, BEL-Large-Corpus, Cui2007, HINT, HPRD, InnateDB, KEGG-MEDICUS, PhosphoPoint, PhosphoSite, REACH, RLIMS-P, Reactome, SIGNOR, Sparser, Wang, iPTMnet, phosphoELM; PMID 11274345, 12655147, 12738796, 18855897, 21614932, 15258908, 15310755, 16142216, 17541429, 18408005, 11053428, 15911620, 16000309, 9162092, 15998799, 19616017, 8974401, 12556535, 12878192, 15592525, 17462996, 18641653, 19392652, 21133840, 21232017, 23331499, 23850759, 24378531, 26192618]
- MAP3K11 (Mitogen-activated protein kinase kinase kinase 11) activates MAP2K4 [ACSN, Cui2007, HPRD, KEGG-MEDICUS, PhosphoNetworks, PhosphoPoint, PhosphoSite, SIGNOR, SignaLink3, Wang, iPTMnet, phosphoELM; PMID 11274345, 11777939, 12040186, 12738796, 14585353, 15574420, 17496910, 18000759, 18855897, 19151919, 19568798, 21614932, 11053428, 15911620, 16000309, 9162092, 10727406, 11335711, 15735676, 17276500, 23907458, 9003778, 15328343, 23331499, 8702571]
- MAP3K2 (Mitogen-activated protein kinase kinase kinase 2) activates MAP2K4 [ACSN, CA1, Cui2007, HINT, HPRD, InnateDB, PhosphoPoint, SIGNOR, SPIKE, SignaLink3, Wang; PMID 11274345, 11777939, 12040186, 12738796, 12782630, 14585353, 15574420, 16488589, 17496910, 18855897, 19568798, 19615955, 21102635, 21614932, 9162092, 10713157, 17906693, 7997270, 11343802, 14734742, 18988627, 23331499]
- MAPK8 (Mitogen-activated protein kinase 8) acts on MAP2K4 [ELM, HINT, HPRD, InnateDB, IntAct, KEGG, PhosphoPoint, SPIKE; PMID 12788955, 23047924, 26370088, 11279118, 11707464, 12391307, 16533805, 32707033, 35271311, 9162092, 9808624, 11062067, 9661668, 10713157, 13130464, 15998799, 17145710]
- MAP3K3 (Mitogen-activated protein kinase kinase kinase 3) activates MAP2K4 [ACSN, Cui2007, HINT, SIGNOR, Wang; PMID 11274345, 11777939, 12040186, 12738796, 12782630, 14585353, 15574420, 16488589, 17496910, 18855897, 19568798, 19615955, 21102635, 21614932, 25043814, 9162092]
- MAP3K10 (Mitogen-activated protein kinase kinase kinase 10) activates MAP2K4 [ACSN, CA1, Cui2007, HPRD, KEGG-MEDICUS, SIGNOR, SignaLink3, Wang, iPTMnet; PMID 11274345, 11777939, 12040186, 12738796, 14585353, 15574420, 17496910, 18000759, 18855897, 19151919, 19568798, 21614932, 8702571, 9182538, 23331499]
- RAC1 (Ras-related C3 botulinum toxin substrate 1) activates MAP2K4 [ACSN, NCI-PID, Wang; PMID 11274345, 11777939, 12040186, 12738796, 14585353, 15574420, 17496910, 18000759, 18855897, 19151919, 19568798, 21614932, 10727406, 11562357]
- EPHB1 (Ephrin type-B receptor 1) activates MAP2K4 [ACSN, SIGNOR; PMID 11274345, 11777939, 12040186, 12738796, 14585353, 15574420, 17496910, 18000759, 18855897, 19151919, 19568798, 21614932, 26319181]
- FLT4 (Vascular endothelial growth factor receptor 3) activates MAP2K4 [ACSN, Wang; PMID 11274345, 11777939, 12040186, 12738796, 14585353, 15574420, 17496910, 18000759, 18855897, 19151919, 19568798, 21614932]
- MAP2K4 (Dual specificity mitogen-activated protein kinase kinase 4) activates MAP2K4 [HINT, HPRD, HPRD-phos, InnateDB, PhosphoSite, SIGNOR, iPTMnet, phosphoELM; PMID 20732303, 22828509, 9162092, 14504284, 16533805, 11053428, 15911620, 16000309]
- MAP3K4 (Mitogen-activated protein kinase kinase kinase 4) activates MAP2K4 [ACSN, Cui2007, HINT, HPRD, InnateDB, PhosphoPoint, SIGNOR, SPIKE, SignaLink3, Wang; PMID 11274345, 12738796, 18855897, 21614932, 15866172, 9305639, 9841871, 23331499]
- MAPK9 (Mitogen-activated protein kinase 9) acts on MAP2K4 [ELM, HINT, HPRD, InnateDB, IntAct, Lit-BM-17, PhosphoPoint; PMID 12788955, 23047924, 26370088, 14699111, 35271311, 9841871, 11062067, 21900206]
- MAPK10 (Mitogen-activated protein kinase 10) acts on MAP2K4 [ELM, HINT, HPRD, InnateDB, PhosphoPoint; PMID 12788955, 23047924, 26370088, 10715136, 15299005, 18408005]
- TAOK2 (Serine/threonine-protein kinase TAO2) activates MAP2K4 [ACSN, SIGNOR, SignaLink3; PMID 11274345, 12738796, 18855897, 21614932, 10660600, 23331499]
- GADD45A (Growth arrest and DNA damage-inducible protein GADD45 alpha) activates MAP2K4 [ACSN, SPIKE; PMID 11274345, 12738796, 18855897, 21614932, 10367887]
- MAPK14 (Mitogen-activated protein kinase 14) acts on MAP2K4 [ELM, HINT, HPRD, InnateDB, PhosphoPoint; PMID 26538579, 9162092, 9808624, 7716521, 12788955]
- RIPK1 (Receptor-interacting serine/threonine-protein kinase 1) activates MAP2K4 [ACSN, Wang; PMID 11274345, 12655147, 12738796, 18855897, 21614932]
- TAB1 (TGF-beta-activated kinase 1 and MAP3K7-binding protein 1) activates MAP2K4 [ACSN, Wang; PMID 11274345, 12738796, 18855897, 20060931, 21614932]
- TAB2 (TGF-beta-activated kinase 1 and MAP3K7-binding protein 2) activates MAP2K4 [ACSN, Wang; PMID 11274345, 12738796, 18855897, 20060931, 21614932]
- TNFRSF1A (Tumor necrosis factor receptor superfamily member 1A) activates MAP2K4 [ACSN, Cui2007, Wang; PMID 11274345, 12655147, 12738796, 18855897, 21614932]
- TRADD (Tumor necrosis factor receptor type 1-associated DEATH domain protein) activates MAP2K4 [ACSN, Wang; PMID 11274345, 12655147, 12738796, 18855897, 21614932]
- TRAF2 (TNF receptor-associated factor 2) activates MAP2K4 [ACSN, Wang; PMID 11274345, 12655147, 12738796, 18855897, 21614932]
- AKT1 (RAC-alpha serine/threonine-protein kinase) inhibits MAP2K4 [HINT, HPRD, HPRD-phos, InnateDB, NetworKIN, PhosphoPoint, PhosphoSite, REACH, SIGNOR, Sparser, Wang, iPTMnet, phosphoELM; PMID 11707464, 15998799, 17570479, 30680530]
- MAP3K12 (Mitogen-activated protein kinase kinase kinase 12) activates MAP2K4 [Cui2007, HPRD, KEGG-MEDICUS, REACH, SIGNOR, SignaLink3, Sparser, Wang; PMID 10187804, 25594179, 23331499, 8637721]
- MAP3K8 (Mitogen-activated protein kinase kinase kinase 8) activates MAP2K4 [HPRD, NCI-PID, PhosphoPoint, Reactome, SIGNOR, SPIKE, SignaLink3, Wang; PMID 8631303, 22435554, 15833743, 23331499]
- FLNA (Filamin-A) activates MAP2K4 [HPRD, KEGG, SIGNOR, SignaLink3, Wang; PMID 9006895, 20156194, 23331499]
- MAP3K20 (Mitogen-activated protein kinase kinase kinase 20) activates MAP2K4 [Cui2007, InnateDB, KEGG-MEDICUS, SIGNOR, SignaLink3, Wang; PMID 11836244, 11416147, 23331499]
- MAPK8IP3 (C-Jun-amino-terminal kinase-interacting protein 3) activates MAP2K4 [HPRD, KEGG, SIGNOR, SignaLink3, Wang; PMID 12189133, 10523642, 23331499]
- PAK1 (Serine/threonine-protein kinase PAK 1) activates MAP2K4 [Cui2007, NCI-PID, Wang; PMID 10385525, 10791986]
- SGK1 (Serine/threonine-protein kinase Sgk1) acts on MAP2K4 [PhosphoSite, REACH, RLIMS-P, iPTMnet; PMID 17568772, 26869290]
- SH3RF1 (E3 ubiquitin-protein ligase SH3RF1) activates MAP2K4 [SIGNOR, SignaLink3; PMID 12514131, 23331499]
- SPAG9 (C-Jun-amino-terminal kinase-interacting protein 4) activates MAP2K4 [HPRD, SignaLink3; PMID 12391307, 23331499]
- STK4 (Serine/threonine-protein kinase 4) activates MAP2K4 [SignaLink3; PMID 23331499, 9182538]
- TRIB1 (Tribbles homolog 1) acts on MAP2K4 [HPRD, PhosphoPoint, SPIKE; PMID 15299019, 17145710]
- LRRK2 (Leucine-rich repeat serine/threonine-protein kinase 2) activates MAP2K4 [SPIKE; PMID 19302196]
- MAP2K7 (Dual specificity mitogen-activated protein kinase kinase 7) activates MAP2K4 [InnateDB, Wang; PMID 13130464]
- MAPK12 (Mitogen-activated protein kinase 12) acts on MAP2K4 [HPRD, PhosphoPoint; PMID 11062067]
- MAPK8IP1 (C-Jun-amino-terminal kinase-interacting protein 1) activates MAP2K4 [CA1, Cui2007, Wang; PMID 9733513]
- PPM1A (Protein phosphatase 1A) inhibits MAP2K4 [DEPOD, InnateDB, KEGG, Wang; PMID 9707433]
- PPP2CA (Serine/threonine-protein phosphatase 2A catalytic subunit alpha isoform) acts on MAP2K4 [DEPOD; PMID 10322434]
- PPP2CB (Serine/threonine-protein phosphatase 2A catalytic subunit beta isoform) acts on MAP2K4 [DEPOD; PMID 10322434]
- ROCK1 (Rho-associated protein kinase 1) activates MAP2K4 [NCI-PID, Wang; PMID 15068801]
- ROCK2 (Rho-associated protein kinase 2) activates MAP2K4 [NCI-PID, Wang; PMID 15068801]
- SRMS (Tyrosine-protein kinase Srms) inhibits MAP2K4 [SIGNOR; PMID 37020040]
- WDR62 (WD repeat-containing protein 62) activates MAP2K4 [SIGNOR; PMID 30566428]
- Signalling regulators without a cited paper, each inhibits MAP2K4: AKT2, PPP2R5D [Wang]; AKT3 [KEGG, Wang]
- Signalling regulators without a cited paper, each activates MAP2K4: BCAR1, BIRC3, CASP10, CD40, CD40LG, CRADD, FADD, FAF1, FAS, FASLG, RAC2, RAC3, TNF, VEGFC, VEGFD [Wang]; CASP10+FADD+FAF1+FAS [SPIKE]; CRK [KEGG, Wang]; DAXX, MADD, MAP2K1, PTPA [Cui2007, Wang]; MAP3K13, MAP3K9 [Cui2007, KEGG-MEDICUS, Wang]; MAP3K21, MAP3K7+TAB1, MAP3K7+TAB2, MAP3K7+TAB2+TRAF6 [KEGG-MEDICUS]
- Signalling regulators without a cited paper, each acts on MAP2K4: PDK1 [HPRD, PhosphoSite, phosphoELM]
- AR (Androgen receptor) regulates transcription of MAP2K4 [HTRIdb; PMID 20610535]
- HSF2 (Heat shock factor protein 2) represses transcription of MAP2K4 [ARACNe-GTEx, TRRUST, DoRothEA confidence A; PMID 11557063]
- hsa-miR-25-3p targets the mRNA of MAP2K4 [miRTarBase, miRecords; PMID 27353001, 19861690]
- hsa-miR-27a targets the mRNA of MAP2K4 [miRTarBase; PMID 24556602, 27594411]
- hsa-miR-141-3p targets the mRNA of MAP2K4 [miRecords; PMID 19861690]
- hsa-miR-15b targets the mRNA of MAP2K4 [miRecords; PMID 19861690]
- hsa-miR-200a-3p targets the mRNA of MAP2K4 [miRTarBase; PMID 32016794]
- hsa-miR-24-3p targets the mRNA of MAP2K4 [miRecords; PMID 19861690]
- hsa-miR-512-3p targets the mRNA of MAP2K4 [miRTarBase; PMID 32850377]
- hsa-miR-92a-3p targets the mRNA of MAP2K4 [miRTarBase; PMID 24705900]
- Small molecules without a cited paper, each acts on MAP2K4: 10288191, 11707110, 16222096, 44462760 [CancerDrugsDB]
- Phosphorylation at Ser80 by AKT1 [HPRD, KEA, PhosphoSite, REACH, SIGNOR, Sparser, phosphoELM; PMID 11707464, 17570479, 15998799, 30680530]; SGK1 [PhosphoSite, REACH, RLIMS-P; PMID 17568772, 26869290]; PDK1 [HPRD, PhosphoSite, phosphoELM]
- Phosphorylation at Ser257 by MAP3K1 [KEA, NCI-PID, Reactome, dbPTM; PMID 17276500, 10400627, 10521444, 7600582, 7992057, 8910292, 9305638, 9487126, 9889102, 9891069, 19369195]; MAP3K11 [HPRD, PhosphoNetworks, PhosphoSite, SIGNOR, phosphoELM; PMID 15328343, 9003778]; MAP2K4 [HPRD, KEA, PhosphoSite, SIGNOR, phosphoELM; PMID 9162092]; MAP3K12 [REACH, SIGNOR, Sparser; PMID 25594179]
- Phosphorylation at Thr261 by MAP3K1 [NCI-PID, Reactome, SIGNOR, dbPTM; PMID 10400627, 10521444, 7600582, 7992057, 8910292, 9305638, 9487126, 9712898, 9889102, 9891069]; MAP3K5 [BEL-Large-Corpus, HPRD, KEA, PhosphoSite, REACH, RLIMS-P, Reactome, SIGNOR, Sparser, phosphoELM; PMID 11053428, 15911620, 16000309, 9162092, 15998799, 19616017, 8974401]; MAP3K11 [HPRD, KEA, PhosphoNetworks, PhosphoSite, SIGNOR, phosphoELM; PMID 11053428, 15911620, 16000309, 9162092, 10727406]; MAP2K4 [HPRD, KEA, PhosphoSite, SIGNOR, phosphoELM; PMID 9162092, 11053428, 15911620, 16000309]
- Phosphorylation at Tyr269 by SRMS [SIGNOR; PMID 37020040]
- Phosphorylation at Tyr307 by SRMS [SIGNOR; PMID 37020040]
- Binding partners, no direction known: ARRB1 [KEGG, SPIKE, Wang; PMID 19782076]; CFLAR [HPRD, SPIKE; PMID 17110930]; PRKDC [SPIKE; PMID 16319174]; XRCC5 [SPIKE; PMID 16319174]

Intercellular roles and location: intracellular, receptor
SIGNOR pathways: COVID-19 Causal Network; EGFR Signaling; Macrophage polarization; P38 Signaling; SAPK/JNK Signaling; SARS-CoV ATTACHMENT AND ENTRY; SARS-CoV MAPK PERTURBATION; TGF-beta Signaling; TNF-alpha Signaling
NetPath pathways: Fibroblast growth factor-1 (FGF1); Interleukin-1 (IL-1); Interleukin-6 (IL-6); Oncostatin-M (OSM); Tumor necrosis factor (TNF) alpha; Wnt
SignaLink pathways: Receptor tyrosine kinase; T-cell receptor; TGF; Toll-like receptor